Pathway figure: Ins and outs of MHC class II-mediated antigen processing and presentation
Paper: The ins and outs of MHC class II-mediated antigen processing and presentation. Paul A. Roche, et al. Nat Rev Immunol. 2015 Apr;15(4):203-216. PMC6314495, F3

Caption: a | In immature dendritic cells (DCs), up to 75% of all MHC class II molecules reside in lysosome-like antigen-processing compartments. It is in these compartments that peptide–MHC class II complexes are generated (albeit slowly in immature DCs). The predominant intracellular localization of MHC class II in immature DCs is due to robust synthesis of invariant chain (Ii)–MHC class II complexes and the movement of these complexes to antigen-processing compartments. Although some peptide–MHC class II complexes formed in these compartments do traffic to the plasma membrane, much of the MHC class II that is synthesized in immature DCs is degraded in lysosomes. Maturation of DCs by pathogen uptake and/or Toll-like receptor (TLR) stimulation leads a transient burst in Ii–MHC class II biosynthesis, efficient generation of peptide–MHC class II complexes that traffic to the plasma membrane in tubular endosomes and degradation of residual MHC class II present in lysosomes. Fully mature conventional DCs do not synthesize Ii–MHC class II and therefore express very little MHC class II in antigen-processing compartments. Arrow thickness indicates prominence of a particular pathway and dashed arrows indicate minor pathways. In mature DCs, any internalized MHC class II is simply recycled to the plasma membrane where peptide–MHC class II complexes can interact with naive antigen-specific CD4+ T cells. Note that after DC activation, structures such as antigen-processing compartments still exist in the mature DC, but peptide–MHC class II complexes do not accumulate in these compartments. b | In resting B cells, large amounts of MHC class II are present on the plasma membrane and in peripheral early endosomal vesicles. Binding of antigen to the B cell receptor (BCR) triggers BCR endocytosis and recruits the peripheral MHC class II-containing vesicles towards the antigen–BCR-containing lysosome-like antigen-processing compartments. Internalized antigen is processed into peptides in these compartments and the resulting peptide–MHC class II complexes traffic to the plasma membrane for recognition by primed antigen-specific CD4+ T cells. TCR, T cell receptor.
